KIDINS220
Type: protein
Organism: Homo sapiens
Identifier: Q9ULH0
Protein name: Kinase D-interacting substrate of 220 kDa

Curated causal relations that act on it:
PRKD1 (Serine/threonine-protein kinase D1) acts, with unknown effect, on KIDINS220 by phosphorylation at Ser918 (RTITRQMsFDLTKLL).
  Evidence (PMID 10998417; Rattus norvegicus): Our results provide the first physiological substrate for PKD and indicate that Kidins220 is phosphorylated by PKD at serine 919 in vivo.